Tmem223 (MGI:MGI:1914086)
Organism: Mus musculus
Type: Gene Ontology causal activity model

Annotated activities:
- Tmem223 has no recorded molecular function [no data found: GO_REF:0000015]
Other statements:
- Tmem223 (located in mitochondrion) [high throughput direct assay: PMID 18614015]